Organism: Saccharomyces cerevisiae S288C
Source: YMDB

Reactions of these enzymes among the pathway's metabolites
1. Adenosine triphosphate + Shikimic acid => 3-Phosphoshikimic acid + hydron + ADP; enzyme: Pentafunctional AROM polypeptide (ARO1)
2. Phosphoenolpyruvic acid + 3-Phosphoshikimic acid => phosphate + 5-O-(1-carboxyvinyl)-3-phosphoshikimic acid; enzyme: Pentafunctional AROM polypeptide (ARO1)
3. 5-O-(1-carboxyvinyl)-3-phosphoshikimic acid => Chorismate + phosphate; enzyme: Chorismate synthase (ARO2)
4. Chorismate => Prephenate; enzyme: Chorismate mutase (ARO7)
5. Prephenate + hydron => water + Carbon dioxide + keto-phenylpyruvic acid; enzyme: Putative prephenate dehydratase (PHA2)
6. D-Erythrose 4-phosphate + Phosphoenolpyruvic acid + water => phosphate + 7-phospho-2-dehydro-3-deoxy-D-arabino-heptonic acid; enzyme: Phospho-2-dehydro-3-deoxyheptonate aldolase, tyrosine-inhibited (ARO4), Phospho-2-dehydro-3-deoxyheptonate aldolase, phenylalanine-inhibited (ARO3)
7. 7-phospho-2-dehydro-3-deoxy-D-arabino-heptonic acid => 3-Dehydroquinate + phosphate; enzyme: Pentafunctional AROM polypeptide (ARO1)
8. 3-Dehydroquinate => water + 3-Dehydroshikimic acid; enzyme: Pentafunctional AROM polypeptide (ARO1)
9. 2-Aminobenzoic acid + Phosphoribosyl pyrophosphate => Pyrophosphate + N-(5-phospho-beta-D-ribosyl)anthranilic acid; enzyme: Anthranilate phosphoribosyltransferase (TRP4)
10. N-(5-phospho-beta-D-ribosyl)anthranilic acid => 1-(2-carboxyphenylamino)-1-deoxy-D-ribulose 5-phosphate; enzyme: N-(5'-phosphoribosyl)anthranilate isomerase (TRP1)
11. 1-(2-carboxyphenylamino)-1-deoxy-D-ribulose 5-phosphate + hydron => 1-C-(indol-3-yl)glycerol 3-phosphate + Carbon dioxide + water; enzyme: Anthranilate synthase component 2 (TRP3)

Proteins
Anthranilate synthase component 2 (TRP3, YKL211C, P00937); Anthranilate synthase component 1 (TRP2, YER090W, P00899); Pentafunctional AROM polypeptide (ARO1, YDR127W, P08566); Phospho-2-dehydro-3-deoxyheptonate aldolase, tyrosine-inhibited (ARO4, YBR249C, P32449); Phospho-2-dehydro-3-deoxyheptonate aldolase, phenylalanine-inhibited (ARO3, YDR035W, P14843); Anthranilate phosphoribosyltransferase (TRP4, YDR354W, P07285); Histidinol-phosphate aminotransferase (HIS5, YIL116W, P07172); Tryptophan synthase (TRP5, YGL026C, P00931); Aromatic amino acid aminotransferase 2 (ARO9, YHR137W, P38840); Aromatic amino acid aminotransferase 1 (ARO8, YGL202W, P53090); Prephenate dehydrogenase [NADP+] (TYR1, YBR166C, P20049); Chorismate synthase (ARO2, YGL148W, P28777); Chorismate mutase (ARO7, YPR060C, P32178); Aspartate aminotransferase, mitochondrial (AAT1, YKL106W, Q01802); Aspartate aminotransferase, cytoplasmic (AAT2, YLR027C, P23542); N-(5'-phosphoribosyl)anthranilate isomerase (TRP1, YDR007W, P00912); Putative prephenate dehydratase (PHA2, YNL316C, P32452)

Metabolites
7-phospho-2-dehydro-3-deoxy-D-arabino-heptonic acid; L-aspartic 4-semialdehyde; N-(5-phospho-beta-D-ribosyl)anthranilic acid; 3-Dehydroquinate; L-Tryptophan; Chorismate; 4-Hydroxyphenylpyruvic acid; (1S,2R)-1-C-(indol-3-yl)glycerol 3-phosphate; Shikimic acid; N-(5-Phospho-beta-D-ribosyl)anthranilic acid (Duplicate); D-Erythrose 4-phosphate; 1-(2-carboxyphenylamino)-1-deoxy-D-ribulose 5-phosphate; Phosphoenolpyruvic acid; 2-Aminobenzoic acid; L-Phenylalanine; Prephenate; 3-Phosphoshikimic acid; 5-O-(1-carboxyvinyl)-3-phosphoshikimic acid; L-Tyrosine; 3-Dehydroshikimic acid; Phosphoribosyl pyrophosphate; 3-Dehydroshikimate; 1-C-(indol-3-yl)glycerol 3-phosphate; keto-phenylpyruvic acid; (4-hydroxyphenyl)pyruvic acid; L-aspartate 4-semialdehyde; phosphoenolpyruvate; Shikimate; keto-phenylpyruvate; 3-(4-hydroxyphenyl)pyruvate; Anthranilate; Protocatechuic acid

Pathway: Phenylalanine, tyrosine and tryptophan biosynthesis